ENPP4 (Homo sapiens): relations recorded in Comparative Toxicogenomics Database
Pathway Commons computed the links between genes from records about chemicals. Many just mean that two genes share a chemical or a treatment in the cited papers.

ENPP4 has its expression controlled by NOG [PMID 27188386]; TGFB1 [PMID 30165855].
ENPP4 is affected by 17beta-estradiol [PMID 20660070, 30165855]; 2,3,7,8-tetrachlorodibenzodioxine [PMID 17101203, 33387578]; N(alpha)-methyl-L-tryptophan [PMID 31054353]; Zinc deficiency [PMID 22171008]; aflatoxin M1 [PMID 30928695]; benzo[a]pyrene [PMID 27901495]; bisphenol A [PMID 31601247]; butanal [PMID 26079696]; cisplatin [PMID 27392435]; clothianidin [PMID 29044138]; cyclosporin A [PMID 20106945]; dorsomorphin [PMID 27188386]; doxorubicin [PMID 29803840]; entinostat [PMID 27188386]; methylmercury chloride [PMID 23179753, 27188386, 28001369]; nickel sulfate [PMID 22714537]; pentanal [PMID 26079696]; perfluorooctane-1-sulfonic acid [PMID 27153767]; phenylmercury acetate [PMID 26272509, 27188386]; potassium chromate [PMID 22714537]; progesterone [PMID 20660070]; sodium arsenite [PMID 34032870, 37682722]; temozolomide [PMID 31758290]; trichostatin A [PMID 24935251, 26272509, 27188386]; valproic acid [PMID 23179753, 24935251, 25979313, 29154799].
ENPP4 is affected by vorinostat [PMID 27188386].